Organism: Homo sapiens

Regulation collected from pathway and interaction resources:
1. TNFRSF1A (Tumor necrosis factor receptor superfamily member 1A) activates [this gene product] [NetPath, Wang; PMID 20080539]
2. Signalling regulators without a cited paper, each activates [this gene product]: BIRC3, CRADD, MADD, NSMAF, RIPK1, TNF, TRADD, TRAF2 [Wang]
3. FOXP3 (Forkhead box protein P3) regulates transcription of [this gene product] [HTRIdb; PMID 20554955]
4. RUNX2 (Runt-related transcription factor 2) induces transcription of [this gene product] [ExTRI, GEREDB, NTNU.Curated; PMID 19250608]
5. Transcription factors without a cited paper, each regulates transcription of [this gene product]: TP53 [PAZAR, RegNetwork, TRED, DoRothEA confidence A]

Intercellular roles and location: ecm, intracellular, peripheral, plasma membrane, receptor, transmembrane
NetPath pathways: Tumor necrosis factor (TNF) alpha

Target: SMPD3
Identifier: Q9NY59
Protein name: Sphingomyelin phosphodiesterase 3